2,3,6,2',3',6'-hexachlorobiphenyl
Homo sapiens, Comparative Toxicogenomics Database, MeSH C010498

2,3,6,2',3',6'-hexachlorobiphenyl results in decreased phosphorylation of protein:
- MAPK1, MAPK3 (PMID 19751709)

2,3,6,2',3',6'-hexachlorobiphenyl results in increased phosphorylation of protein:
- MDM2 (PMID 19751709)

Interactions in context:
- 2,3,6,2',3',6'-hexachlorobiphenyl inhibits the reaction [Dihydrotestosterone results in increased activity of AR protein] (PMID 21357386)
- [RYR1 protein co-treated with 2,3,6,2',3',6'-hexachlorobiphenyl] affects the susceptibility to Calcium (PMID 18954145)
